DEPTOR: pathway-derived functional interactions
Reactome functional interaction network. Organism: Homo sapiens.

- DEPTOR is acted on by [activation] AKT1, AKT2, RHEB, RRAGA, RRAGB, RRAGC, RRAGD, TSC1, TSC2.
- DEPTOR is functionally linked, without direction, to [same complex, shared input] PML, RICTOR, RPTOR, SFN, YWHAB, YWHAE, YWHAG, YWHAH, YWHAQ, YWHAZ.
- DEPTOR is functionally linked, without direction, to [same complex] AKT1S1, MAPKAP1, MLST8, MTOR, PRR5.